his-38 (WB:WBGene00001912)
GO-CAM causal activity model. Organism: Caenorhabditis elegans.

Annotated activities:
- his-1 acts in positive regulation of transcription by RNA polymerase II (happens during response to hypoxia; input hsp-16.1) [mutant phenotype: PMID 23229554]